Methanogenesis from acetate: steps and enzymes across species

Class: One-carbon metabolism. Curated in 6 organisms.

Members:
- Acetyl-CoA decarbonylase/synthase complex subunit alpha 1 (EC 1.2.7.4), 4 proteins: CO + 2 oxidized [2Fe-2S]-[ferredoxin] + H2O = 2 reduced [2Fe-2S]-[ferredoxin] + CO2 + 2 H(+)
- Acetyl-CoA decarbonylase/synthase complex subunit epsilon 1, 4 proteins
- Acetyl-CoA decarbonylase/synthase complex subunit alpha 2 (EC 1.2.7.4), 3 proteins: CO + 2 oxidized [2Fe-2S]-[ferredoxin] + H2O = 2 reduced [2Fe-2S]-[ferredoxin] + CO2 + 2 H(+)
- Acetyl-CoA decarbonylase/synthase complex subunit epsilon 2, 3 proteins
- Acetyl-CoA decarbonylase/synthase complex subunit beta 1 (EC 2.3.1.169), 3 proteins: Co(I)-[corrinoid Fe-S protein] + acetyl-CoA + H(+) = methyl-Co(III)-[corrinoid Fe-S protein] + CO + CoA
- Acetyl-CoA decarbonylase/synthase complex subunit beta 2 (EC 2.3.1.169), 3 proteins: Co(I)-[corrinoid Fe-S protein] + acetyl-CoA + H(+) = methyl-Co(III)-[corrinoid Fe-S protein] + CO + CoA
- Acetyl-CoA decarbonylase/synthase complex subunit delta 1, 2 proteins
- Acetyl-CoA decarbonylase/synthase complex subunit delta 2, 2 proteins
- Acetyl-CoA decarbonylase/synthase complex subunit gamma 1 (EC 2.1.1.245), 2 proteins: 5,6,7,8-tetrahydrosarcinapterin + methyl-Co(III)-[corrinoid Fe-S protein] = 5-methyltetrahydrosarcinapterin + Co(I)-[corrinoid Fe-S protein] + H(+)
- Acetyl-CoA decarbonylase/synthase complex subunit gamma 2 (EC 2.1.1.245), 2 proteins: 5,6,7,8-tetrahydrosarcinapterin + methyl-Co(III)-[corrinoid Fe-S protein] = 5-methyltetrahydrosarcinapterin + Co(I)-[corrinoid Fe-S protein] + H(+)
- Acetyl-CoA decarbonylase/synthase complex subunit epsilon, 2 proteins
- Acetyl-CoA decarbonylase/synthase complex subunit alpha 3 (EC 1.2.7.4), 1 protein: CO + 2 oxidized [2Fe-2S]-[ferredoxin] + H2O = 2 reduced [2Fe-2S]-[ferredoxin] + CO2 + 2 H(+)
- Acetyl-CoA decarbonylase/synthase complex subunit gamma (EC 2.1.1.245), 1 protein: 5,6,7,8-tetrahydrosarcinapterin + methyl-Co(III)-[corrinoid Fe-S protein] = 5-methyltetrahydrosarcinapterin + Co(I)-[corrinoid Fe-S protein] + H(+)
- Acetyl-CoA decarbonylase/synthase complex subunit delta, 1 protein
- Acetyl-CoA decarbonylase/synthase complex subunit alpha (EC 1.2.7.4), 1 protein: CO + 2 oxidized [2Fe-2S]-[ferredoxin] + H2O = 2 reduced [2Fe-2S]-[ferredoxin] + CO2 + 2 H(+)
